An enzyme

[Reaction]
2-carboxy-D-arabinitol 1-phosphate + H2O = 2-carboxy-D-arabinitol + phosphate

[Reactions in KEGG]
2-Carboxy-D-arabinitol 1-phosphate + H2O <=> 2-Carboxy-D-arabinitol + Orthophosphate (R04167)

[Substrates]
2-carboxy-D-arabinitol 1-phosphate; H2O

[Products]
2-carboxy-D-arabinitol; phosphate

This enzyme is 2-carboxy-D-arabinitol-1-phosphatase.
EC 3.1.3.63
Class: Hydrolases > Acting on ester bonds > Phosphoric-monoester hydrolases
Systematic name: 2-carboxy-D-arabinitol-1-phosphate 1-phosphohydrolase
Also called: 2-carboxyarabinitol 1-phosphatase; 2-carboxy-D-arabinitol 1-phosphate phosphohydrolase

[Orthologs]
2-carboxy-D-arabinitol-1-phosphatase (K22200): Arabidopsis AT5G22620

[History]
EC 3.1.3.63 created 1992

[References]
Salvucci ME and Holbrook GP. Purification and Properties of 2-Carboxy-d-Arabinitol 1-Phosphatase. Plant Physiol 90:679-685 (1989) PMID:16666827
